mmp9 (ZFIN:ZDB-GENE-040426-2132)
GO-CAM causal activity model. Organism: Danio rerio.

Annotated activities:
- mmp9 acts causally upstream of or within inflammatory response to wounding [PMID 24852213]
- mmp9 acts causally upstream of or within collagen fibril organization [PMID 26015541]
- mmp9 acts causally upstream of or within positive regulation of granuloma formation [PMID 20007864]
- mmp9 acts causally upstream of or within fin morphogenesis [PMID 24278401]
- mmp9 acts causally upstream of or within hematopoietic stem cell migration [PMID 28416284]
- mmp9 acts causally upstream of or within growth plate cartilage development [PMID 30785394]
- mmp9 acts causally upstream of or within fin regeneration [PMID 26015541]
- mmp9 acts causally upstream of or within wound healing [PMID 26015541]
- mmp9 acts causally upstream of or within response to bacterium [PMID 24852213]
- mmp9 acts causally upstream of or within epithelium development [PMID 26015541]